MNXR194018: reaction in the MetaNetX namespace

Reaction: PMF [side 1] + alpha-D-Man-(1->2)-alpha-D-Man-(1->2)-beta-D-Man-(1->3)-GlcNAc-PP-undecaprenol [side 2] = PMF [side 2] + alpha-D-Man-(1->2)-alpha-D-Man-(1->2)-beta-D-Man-(1->3)-GlcNAc-PP-undecaprenol [side 1]
Mass and charge balanced. Transport between compartments.
EC numbers: 7.5.99.a

The same reaction in each source database:
- MetaCyc TRANS-RXN-438: alpha-D-Man-(1->2)-alpha-D-Man-(1->2)-beta-D-Man-(1->3)-GlcNAc-PP-undecaprenol [inside] + H+ [outside] => alpha-D-Man-(1->2)-alpha-D-Man-(1->2)-beta-D-Man-(1->3)-GlcNAc-PP-undecaprenol [outside] + H+ [inside]
